Regulation of Beta-cell autophagy
β-Cell Autophagy in Diabetes Pathogenesis. Michelle R Marasco, et al. Endocrinology. 2018 May;159(5):2127-2141. PMC5913620, F2

Regulation of β-cell autophagy. Autophagy functions to maintain β-cell homeostasis in response to cellular stressors [e.g., inflammation, reactive oxygen species (ROS), and ER stress] and in changes in the external environment such as growth factors and nutrient levels. β-cell autophagy is regulated at multiple stages, including at phagophore formation and lysosome function, and many of the stressors and environmental conditions regulate the autophagy pathway through multiple molecular mechanisms. Inhibition of mTORC1 is a central mechanism by which many cellular conditions stimulate the activation of autophagy. IFN, interferon; IL, interleukin; TNF, tumor necrosis factor.

Possible Homo sapiens genes, matched automatically to the figure's text: RAG2, RAG1, SIRT1, ATG5, ATG7, ULK1, ULK2, IFNG, IL1B, ATF4, EIF2A
